Organism: Homo sapiens
Source: LRdb, functional category of intercellular communication

Members (564):
1. ACKR1, ACKR2, ACKR3, ACKR4, ACVR1, ACVR1B, ACVR1C, ACVR2A, ACVR2B, ACVRL1, ADCY1, ADCYAP1R1, ADGRE5, ADGRG1, ADGRL1, ADIPOR1, ADIPOR2, ADORA1, ADORA2B, ADRA2A, ADRA2B, ADRB2, ADRB3, AGTR1, AGTR2, ALK, AMHR2, APCDD1, APLNR, APLP2, ASGR1, ASGR2, ATP6AP2, ATRN, AVPR1A, AVPR1B, AVPR2, AXL, BAMBI, BCAM, BDKRB1, BDKRB2, BMPR1A, BMPR1B, BMPR2, BOC, BRS3, C3AR1, C5AR1, C5AR2
2. CALCR, CALCRL, CCKAR, CCKBR, CCR1, CCR10, CCR2, CCR3, CCR4, CCR5, CCR6, CCR7, CCR8, CCR9, CCRL2, CD177, CD180, CD19, CD1A, CD2, CD200R1, CD209, CD22, CD244, CD27, CD28, CD300LB, CD300LF, CD36, CD38, CD4, CD40, CD44, CD46, CD47, CD5, CD53, CD63, CD72, CD74, CD79A, CD80, CD81, CD8A, CD93, CD96, CDH10, CDH5, CDH7, CDON
3. CEACAM1, CELSR1, CHRM1, CHRM3, CLEC12A, CLEC2D, CLEC4M, CMKLR1, CMKLR2, CNR1, CNTFR, CNTN1, CNTNAP1, CNTNAP2, CR1, CR2, CRHR1, CRHR2, CRLF1, CSF1R, CSF2RA, CSF2RB, CSF3R, CSPG4, CTLA4, CX3CR1, CXCR1, CXCR2, CXCR3, CXCR4, CXCR5, CXCR6, DCBLD2, DCC, DDR1, DDR2, DPP4, DRD2, EDA2R, EDAR, EDNRA, EDNRB, EGFR, EPHA1, EPHA10, EPHA2, EPHA3, EPHA4, EPHA5, EPHA6
4. EPHA7, EPHA8, EPHB1, EPHB2, EPHB3, EPHB4, EPHB6, EPOR, ERBB2, ERBB3, ERBB4, EZR, F2R, F2RL1, F2RL2, F2RL3, F3, FAS, FCER1A, FCGR1A, FCGR2A, FCRL4, FGFR1, FGFR2, FGFR3, FGFR4, FGFRL1, FLT1, FLT3, FLT4, FPR1, FPR2, FPR3, FSHR, FXYD6, FZD1, FZD10, FZD2, FZD3, FZD4, FZD5, FZD6, FZD7, FZD8, FZD9, GALR1, GALR2, GALR3, GAS1, GCGR
5. GFRA1, GFRA2, GFRA3, GFRA4, GHR, GHRHR, GHSR, GIPR, GLP1R, GLP2R, GNRHR, GP1BA, GP9, GPC1, GPC4, GPC5, GPIHBP1, GPR135, GPR151, GPR182, GPR37, GPR37L1, GPR39, GPR75, GRIN2C, GRIN2D, GRM1, GRM5, GRM7, GRPR, GUCY2C, HAVCR2, HCRTR1, HCRTR2, HHIP, HJV, HMMR, HRH4, HTR2A, HTR2C, HTR6, IFNAR1, IFNAR2, IFNGR1, IFNGR2, IFNLR1, IGF1R, IGF2R, IGFLR1, IL10RA
6. IL10RB, IL11RA, IL12RB1, IL12RB2, IL13RA1, IL13RA2, IL15RA, IL17RA, IL17RB, IL17RC, IL18R1, IL18RAP, IL1R1, IL1R2, IL1RAP, IL1RAPL1, IL1RL2, IL20RA, IL20RB, IL21R, IL22RA1, IL22RA2, IL23R, IL27RA, IL2RA, IL2RB, IL2RG, IL31RA, IL3RA, IL4R, IL5RA, IL6R, IL6ST, IL7R, IL9R, INSR, ITGA1, ITGA10, ITGA11, ITGA2, ITGA2B, ITGA3, ITGA4, ITGA5, ITGA6, ITGA7, ITGA8, ITGA9, ITGAD, ITGAE
7. ITGAL, ITGAM, ITGAV, ITGAX, ITGB1, ITGB2, ITGB3, ITGB4, ITGB5, ITGB6, ITGB7, ITGB8, KCNJ10, KDR, KIR2DL1, KIR2DL3, KIR2DL4, KIR2DS4, KIR3DL1, KIR3DL2, KISS1R, KIT, KLB, KLRC1, KLRC2, KLRD1, KLRF1, KLRF2, KLRK1, KREMEN1, KREMEN2, LAIR1, LAMP1, LDLR, LEPR, LGR4, LGR5, LGR6, LHCGR, LIFR, LILRA3, LILRA4, LILRB1, LILRB2, LINGO1, LMBR1L, LPAR1, LPAR2, LPAR3, LPAR4
8. LRP1, LRP11, LRP2, LRP4, LRP5, LRP6, LRP8, LRRC4, LRRC4C, LSR, LTBR, MARCO, MAS1, MC1R, MC2R, MC3R, MC4R, MC5R, MCAM, MCHR1, MCHR2, MERTK, MET, MFRP, MLNR, MPL, MRGPRX1, MRGPRX2, MST1R, MTNR1A, MTNR1B, MUSK, NCSTN, NECTIN1, NECTIN2, NEO1, NGFR, NMBR, NMUR1, NMUR2, NOTCH1, NOTCH2, NOTCH3, NOTCH4, NPBWR1, NPBWR2, NPFFR1, NPFFR2, NPR1, NPR2
9. NPR3, NPSR1, NPY1R, NPY2R, NPY4R, NPY5R, NRCAM, NRP1, NRP2, NRSN1, NRXN1, NRXN2, NRXN3, NTRK1, NTRK2, NTRK3, NTSR1, NTSR2, OGFR, OLR1, OPRD1, OPRK1, OPRL1, OPRM1, OR1G1, OSMR, OXTR, P2RY12, P2RY14, PDCD1, PDGFRA, PDGFRB, PECAM1, PILRA, PLA2R1, PLAUR, PLD2, PLGRKT, PLXNA1, PLXNA2, PLXNA3, PLXNA4, PLXNB1, PLXNB2, PLXNB3, PLXNC1, PLXND1, PRLHR, PRLR, PROCR
10. PROKR1, PROKR2, PTCH1, PTCH2, PTGDR, PTGDR2, PTGIR, PTH1R, PTH2R, PTPRB, PTPRC, PTPRF, PTPRG, PTPRM, PTPRS, PTPRU, PTPRZ1, PVR, QRFPR, RAMP1, RAMP2, RET, RHAG, RHBDL2, ROBO1, ROBO2, ROBO3, ROBO4, ROR1, ROR2, RPSA, RTN4R, RTN4RL1, RXFP1, RXFP2, RXFP3, RXFP4, RYK, S1PR1, SCARB1, SCARF1, SCTR, SDC1, SDC2, SDC3, SELL, SELP, SIGLEC10, SIRPA, SIRPG
11. SMO, SPN, SSTR1, SSTR2, SSTR3, SSTR4, SSTR5, STRA6, TACR1, TACR2, TACR3, TBXA2R, TEK, TFR2, TFRC, TGFBR1, TGFBR2, TGFBR3, THBD, THY1, TIE1, TLR2, TLR4, TLR5, TLR6, TLR9, TMEM67, TNFRSF10A, TNFRSF10B, TNFRSF10C, TNFRSF10D, TNFRSF11A, TNFRSF11B, TNFRSF12A, TNFRSF13B, TNFRSF13C, TNFRSF14, TNFRSF17, TNFRSF18, TNFRSF19, TNFRSF1A, TNFRSF1B, TNFRSF21, TNFRSF25, TNFRSF4, TNFRSF6B, TNFRSF8, TNFRSF9, TREM1, TREM2
12. TRHR, TRPC5, TSHR, TSPAN1, TYRO3, UNC5A, UNC5B, UNC5C, UNC5D, UTS2R, VIPR1, VIPR2, VLDLR, XCR1

Category: receptor